Organism: Bos taurus
Type: enzyme
General function: Energy production and conversion

Associated metabolites:
Hydrogen

Protein: ATP synthase subunit a (UniProt A1XEE3, BMDBP00764)